A KEGG ortholog group

Pathways
* TGF-beta signaling pathway (map04350)

Diseases
* Brachydactyly (H00482)
* Multiple synostosis syndrome (H00484)
* Tarsal-carpal coalition syndrome (H00778)
* Proximal symphalangism (H00851)
* Stapes ankylosis with broad thumb and toes (H00868)

This ortholog is noggin.
KEGG ortholog K04658
Symbol: NOG

Genes in model organisms
* Homo sapiens (human): NOG
* Mus musculus (house mouse): Nog
* Rattus norvegicus (rat): Nog
* Danio rerio (zebrafish): nog5, nog3, nog1, nog2

References
* Valenzuela DM et al. Identification of mammalian noggin and its expression in the adult nervous system. J Neurosci 15:6077-84 (1995) PMID:7666191
